Organism: Homo sapiens
Category: Metabolite Pathway / Drug Metabolism

Description:
Lamivudine (2'-deoxy-3'-thiacytidine, 3TC) is a pyrimidine analog reverse transcriptase enzyme inhibitor used to treat human immunodeficiency virus type I (HIV-1), HIV-2, and Hepatitis B. When metabolized to its active triphosphate form, it competes with deoxycytidine triphosphate for binding to reverse transcriptase, resulting in chain termination when incorporated into the viral DNA. Lamivudine may enter the cells by passive diffusion or by active transported via SLC22A1, SLC22A2, and SLC22A3. Intracellularly, it is phosphorylated to its active triphosphate from via deoxycytidine kinase (3TC to 3TC-monophosphate), followed by cytidine monophosphate/deoxycytidine monophosphate kinase (3TC-monophosphate to 3TC-diphosphate), then 3'-phosphoglycerate kinase or nucleoside diphosphate kinase (3TC-diphosphate to 3TC-triphosphate). Dephosphorylation can occur via phosphatases or salvage pathways. Lamivudine is actively transported out of cell by efflux transporters ABCB1, ABCC1, ABCC2, ABCC3, ABCC4 and ABCG2 and primarily excreted unchanged in the urine.

Steps:
1. Lamivudine-monophosphate [Cytoplasm] + Water [Cytoplasm] + Adenosine triphosphate [Cytoplasm] => Lamivudine-monophosphate [Extracellular Space] + Phosphate [Cytoplasm] + Adenosine diphosphate [Cytoplasm]; catalysed by Multidrug resistance protein 1 (ABCB1) in Cytoplasm, ATP-binding cassette sub-family G member 2 (ABCG2) in Cytoplasm, Multidrug resistance-associated protein 4 (ABCC4) in Cytoplasm; EC 3.6.3.44
2. Lamivudine-monophosphate + Adenosine triphosphate => Lamivudine-diphosphate + Adenosine diphosphate; catalysed by UMP-CMP kinase (CMPK1); in Nucleus
3. Lamivudine-diphosphate + Adenosine triphosphate => Adenosine diphosphate + Lamivudine-triphosphate; catalysed by Phosphoglycerate kinase 1 (PGK1), Nucleoside diphosphate kinase A (NME1); EC 2.7.2.3; in Nucleus
4. Lamivudine-triphosphate + Phosphorylcholine => Lamivudine-diphosphate-choline + Pyrophosphate; catalysed by Choline-phosphate cytidylyltransferase A (PCYT1A); EC 2.7.7.15; in Cytoplasm
5. Lamivudine-diphosphate-choline + 1,2-diacylglycerol => Phosphatidylcholine + Lamivudine-monophosphate; catalysed by Cholinephosphotransferase 1 (CHPT1); EC 2.7.8.2; in Golgi apparatus
6. Lamivudine-monophosphate + Uridine 5'-diphosphate => Uridine triphosphate + Lamivudine; catalysed by 5'(3')-deoxyribonucleotidase, cytosolic type (NT5C); EC 3.1.3.-; in Cytoplasm
7. Lamivudine [Cytoplasm] + Water [Cytoplasm] + Adenosine triphosphate [Cytoplasm] => Lamivudine [Extracellular Space] + Phosphate [Cytoplasm] + Adenosine diphosphate [Cytoplasm]; catalysed by Canalicular multispecific organic anion transporter 2 (ABCC3) in Cell Membrane, Canalicular multispecific organic anion transporter 1 (ABCC2) in Cell Membrane, Multidrug resistance-associated protein 1 (ABCC1) in Cell Membrane
8. Transport: Lamivudine-monophosphate [Cytoplasm] + Lamivudine [Cytoplasm] => Lamivudine [Extracellular Space] + Lamivudine-monophosphate [Extracellular Space]; transporter: ATP-binding cassette sub-family G member 2 (ABCG2), Multidrug resistance-associated protein 4 (ABCC4), Multidrug resistance protein 1 (ABCB1), Canalicular multispecific organic anion transporter 2 (ABCC3), Canalicular multispecific organic anion transporter 1 (ABCC2), Multidrug resistance-associated protein 1 (ABCC1)
9. Transport: Lamivudine [Extracellular Space] => Lamivudine [Cytoplasm]; transporter: Solute carrier family 22 member 3 (SLC22A3), Solute carrier family 22 member 2 (SLC22A2), Solute carrier family 22 member 1 (SLC22A1)
10. Oxygen + Water + Lamivudine => Hydrogen peroxide + Lamivudine sulfoxide; catalysed by Sulfotransferase 1A1 (SULT1A1); EC 2.8.2.1; in Cytoplasm
11. Lamivudine + Adenosine triphosphate => Lamivudine-monophosphate + Adenosine diphosphate; catalysed by Deoxycytidine kinase (DCK); EC 2.7.1.74; in Nucleus
12. Lamivudine-triphosphate + O-Phosphoethanolamine => Lamivudine-diphosphate-ethanolamine + Pyrophosphate; catalysed by Ethanolamine-phosphate cytidylyltransferase (PCYT2); EC 2.7.7.14; in Cytoplasm
13. Lamivudine-diphosphate-ethanolamine => Lamivudine-monophosphate; in Cytoplasm
14. Lamivudine-triphosphate => Lamivudine-diphosphate; in Nucleus
15. Lamivudine-diphosphate => Lamivudine-monophosphate; in Nucleus

Regulation:
Inhibition (-): HIV Reverse Transcriptase

Linked pathways:
HIV Reverse Transcriptase

Proteins:
Solute carrier family 22 member 2 (SLC22A2, O15244); Solute carrier family 22 member 3 (SLC22A3, O75751); UMP-CMP kinase (CMPK1, P30085); 5'(3')-deoxyribonucleotidase, cytosolic type (NT5C, Q8TCD5); Deoxycytidine kinase (DCK, P27707); Nucleoside diphosphate kinase A (NME1, P15531); Cholinephosphotransferase 1 (CHPT1, Q8WUD6); Multidrug resistance-associated protein 4 (ABCC4, O15439); ATP-binding cassette sub-family G member 2 (ABCG2, Q9UNQ0); Sulfotransferase 1A1 (SULT1A1, P50225); Ethanolamine-phosphate cytidylyltransferase (PCYT2, Q99447); Choline-phosphate cytidylyltransferase A (PCYT1A, P49585); Solute carrier family 22 member 1 (SLC22A1, O15245); Canalicular multispecific organic anion transporter 2 (ABCC3, O15438); Multidrug resistance-associated protein 1 (ABCC1, P33527); Phosphoglycerate kinase 1 (PGK1, P00558); Canalicular multispecific organic anion transporter 1 (ABCC2, Q92887); Multidrug resistance protein 1 (ABCB1, P08183)

Metabolites:
1,2-diacylglycerol; Adenosine diphosphate; Adenosine triphosphate; Hydrogen peroxide; Lamivudine; Lamivudine sulfoxide; Lamivudine-diphosphate; Lamivudine-diphosphate-choline; Lamivudine-diphosphate-ethanolamine; Lamivudine-monophosphate; Lamivudine-triphosphate; O-Phosphoethanolamine; Oxygen; Phosphate; Phosphatidylcholine; Phosphorylcholine; Pyrophosphate; Uridine 5'-diphosphate; Uridine triphosphate; Water

References:
PMID 19141712, PMID 20504255, PMID 16870759, PMID 11008000, PMID 1318048, PMID 15963349, PMID 19887088, PMID 17509035, PMID 16791115, PMID 17172311, PMID 12488537, PMID 19472342, PMID 11388889, PMID 14697261, PMID 15499200, PMID 9260930, PMID 12089365

Pathway: Lamivudine Metabolism Pathway (SMP0000649, PW000625)